# Clotrimazole (JP19/USP/INN)
KEGG drug D00282
Also called: Lotrimin (TN); Mycelex (TN)

[Properties]
Formula: C22H17ClN2
Exact mass: 344.1080
Mol weight: 344.83

[Efficacy]
Antifungal, Ergosterol biosynthesis inhibitor

[Diseases]
Candidiasis

[Targets]
sterol 14alpha-demethylase

[Pathways of the targets]
Steroid biosynthesis (ko00100)

[Interactions]
CYP inhibition: CYP3A4

[Class]
Antifungal
DG01883  Imidazole antifungal
Metabolizing enzyme inhibitor
DG02852  CYP3A/CYP3A4 inhibitor
DG01522  CYP3A4 inhibitor

[Classification]
Anatomical Therapeutic Chemical (ATC) classification > A ALIMENTARY TRACT AND METABOLISM > A01 STOMATOLOGICAL PREPARATIONS > A01A STOMATOLOGICAL PREPARATIONS > A01AB Antiinfectives and antiseptics for local oral treatment > A01AB18 Clotrimazole
Anatomical Therapeutic Chemical (ATC) classification > D DERMATOLOGICALS > D01 ANTIFUNGALS FOR DERMATOLOGICAL USE > D01A ANTIFUNGALS FOR TOPICAL USE > D01AC Imidazole and triazole derivatives > D01AC01 Clotrimazole
Anatomical Therapeutic Chemical (ATC) classification > G GENITO URINARY SYSTEM AND SEX HORMONES > G01 GYNECOLOGICAL ANTIINFECTIVES AND ANTISEPTICS > G01A ANTIINFECTIVES AND ANTISEPTICS, EXCL. COMBINATIONS WITH CORTICOSTEROIDS > G01AF Imidazole derivatives > G01AF02 Clotrimazole
USP drug classification > Dermatological Agents > Topical Anti-infectives > Antifungals, Dermatological > Clotrimazole
Therapeutic category of drugs in Japan > 2  Agents affecting individual organs > 25  Urogenital and anal organ agents > 252  Genital organ agents > 2529  Others
Therapeutic category of drugs in Japan > 2  Agents affecting individual organs > 26  Epidermides > 265  Antiparasitic dermatosis agents > 2655  Imidazoles
Therapeutic category of drugs in Japan > 6  Agents against pathologic organisms and parasites > 62  Chemotherapeutics > 629  Miscellaneous > 6290  Miscellaneous
Classification of Japanese OTC drugs > Drugs for women > 51 Other drugs for women
Classification of Japanese OTC drugs > Agents for integumentary system > 58 Ringworm drugs
Risk category of Japanese OTC drugs > First-class OTC drugs > Inorganic and organic chemicals > Clotrimazole
Risk category of Japanese OTC drugs > Second-class OTC drugs > Inorganic and organic chemicals > Clotrimazole
Drug groups > Antifungal > DG01883  Imidazole antifungal
Drug groups > Metabolizing enzyme inhibitor > DG02852  CYP3A/CYP3A4 inhibitor > DG01522  CYP3A4 inhibitor
Drug classes > Antifungal > DG01883  Imidazole antifungal
Antimicrobials > Antifungals > Ergosterol biosynthesis inhibitor > Imidazole
Antimicrobials abbreviations > Antifungals > Ergosterol biosynthesis inhibitor > Imidazole
Drugs listed in the Japanese Pharmacopoeia > Chemicals
Drug metabolizing enzymes and transporters [br08309.html] > Drug metabolizing enzymes
Rx-to-OTC switch list in the USA [br08315.html]
Rx-to-OTC switch list in Japan [br08314.html]

[Comment]
Imidazole derivative
Same as: C06922
Therapeutic category: 2529 2655 6290
ATC code: A01AB18 D01AC01 G01AF02
Product: D00282<JP/US>
Product (mixture): D10300<US>

[Cross-references]
CAS: 23593-75-1
PubChem: 7847348
ChEBI: 3764
PDB-CCD: CL6[PDBj]
LigandBox: D00282
J-GLOBAL: J3.156I
